iso-bile acids biosynthesis II (MetaCyc pathway; reactions matched in BKMS-react)

- indanol dehydrogenase (EC 1.1.1.112) [Homo sapiens AKR1C1, AKR1C2]; 11beta-hydroxysteroid dehydrogenase (EC 1.1.1.146) [Homo sapiens HSD11B1; Mus musculus Hsd11b1; Arabidopsis thaliana HSD1]; 3(or 17)alpha-hydroxysteroid dehydrogenase (EC 1.1.1.209) [Homo sapiens AKR1C1, AKR1C2, AKR1C4, DHRS9, HSD17B6, RDH16, RDH5; Mus musculus Akr1c21, Dhrs9, Hsd17b6, Rdh16, Rdh5]; 3alpha-hydroxysteroid 3-dehydrogenase (Re-specific) (EC 1.1.1.213); 3alpha-hydroxycholanate dehydrogenase (NADP+) (EC 1.1.1.392); 3alpha-hydroxysteroid 3-dehydrogenase (Si-specific) (EC 1.1.1.50): lithocholate + NADP+ = 3-oxo-5beta-cholan-24-oate + NADPH + H+
   note: natural substrates
   ids: MetaCyc RXN-12689; SABIO-RK 10578; BRENDA BR51558
- 3beta-hydroxycholanate 3-dehydrogenase (NADP+) (EC 1.1.1.393): isolithocholate + NADP+ = 3-oxo-5beta-cholan-24-oate + NADPH + H+
   note: natural substrates
   ids: MetaCyc RXN-17395; BRENDA BR51559
-  (EC 1.1.1); 3alpha-hydroxysteroid 3-dehydrogenase (Re-specific) (EC 1.1.1.213); 3beta-hydroxysteroid 3-dehydrogenase (EC 1.1.1.270) [Homo sapiens HSD3B1, AKR1C1, HSD17B7, DHRS11; Mus musculus Hsd3b1, Hsd3b4, Hsd3b5, Hsd17b7, Dhrs11; Saccharomyces cerevisiae S288C ERG27]; 3alpha-hydroxycholanate dehydrogenase (NADP+) (EC 1.1.1.392); 3alpha-hydroxysteroid 3-dehydrogenase (Si-specific) (EC 1.1.1.50): deoxycholic acid + NADP+ = 12alpha-hydroxy-3-oxo-5beta-cholan-24-oic acid + NADPH + H+
   note: natural substrates
   ids: MetaCyc RXN-17386,RXN-21337; BRENDA BS257233
- 3beta-hydroxysteroid 3-dehydrogenase (EC 1.1.1.270) [Homo sapiens HSD3B1, AKR1C1, HSD17B7, DHRS11; Mus musculus Hsd3b1, Hsd3b4, Hsd3b5, Hsd17b7, Dhrs11; Saccharomyces cerevisiae S288C ERG27]; 3beta-hydroxycholanate 3-dehydrogenase (NADP+) (EC 1.1.1.393): 12alpha-hydroxy-3-oxo-5beta-cholan-24-oic acid + NADPH + H+ = 3beta,12alpha-dihydroxy-5beta-cholan-24-oic acid + NADP+
   note: natural substrates
   ids: MetaCyc RXN-17387; BRENDA BS434505,BS459046
Gene names in square brackets are Swiss-Prot proteins with that EC number.